MiRNA-128 in protein misfolding, signaling pathways, and apoptosis
MicroRNA-128–3p as a promising target in neuropsychiatric disorders: From epigenetics to pharmacological intervention. Anuj K. Verma, et al. Biomed Pharmacother. 2025 Oct;191(NA). PMC12478519, F4

Roles of miRNA-128 in protein misfolding, signaling pathways, and apoptosis. (A) Inhibition of the Wnt/β-catenin signaling pathway by miR-128–3p under stress conditions. In Major Depressive Disorder (MDD) patients, miR-128–3p is upregulated in the amygdala, leading to the downregulation of key genes involved in the Wnt/β-catenin signaling pathway, including DVL1, LEF1, and Wnt5b. This suppression may contribute to altered neuronal function and stress-related neuropathology. (B) Protein misfolding and neuronal death. Overexpression of miRNA-128, coupled with the downregulation of TFEB, leads to the repression of protease activity, impairing protein degradation. This results in the accumulation of misfolded proteins, ultimately contributing to neuronal death. (C) Regulation of the Wnt/β-catenin signaling pathway. Overexpressed miRNA-128, along with AXIN1, acts as a negative regulator of the Wnt/β-catenin signaling pathway. This suppression directly inhibits neuronal regeneration and neural plasticity, potentially impairing cognitive and functional recovery in neurodegenerative conditions. (D) Apoptosis modulation by miRNA-128. miRNA-128 overexpression, combined with AXIN1 downregulation, leads to increased expression of EAAT4, which in turn reduces caspase-3 production. This reduction in caspase-3 activity prevents apoptosis, suggesting a potential neuroprotective role of miRNA-128 in certain cellular contexts

Candidate Homo sapiens genes, from OCR of the figure and alias matching: LEF1, DVL1, CTNNB1, WNT5B, AXIN1, CAT
